Curated chemical-gene interactions, Comparative Toxicogenomics Database
Organism: Homo sapiens

Effects on cell and tissue processes:
- the compound results in decreased DNA methylation, in Blood (PMID 20064773)
- the compound affects hypermethylation of CpG island, in Leukocytes (PMID 25585924)
- the compound affects triglyceride metabolic process, in Serum (PMID 22421054)

Compound: oxychlordane (MeSH C008743)
